A compound

## Properties
Formula: C34H44N4O15
Exact mass: 748.2803
Mol weight: 748.73

## Reactions
Formylmethanofuran + 2 Oxidized ferredoxin + H2O <=> this compound + 2 Reduced ferredoxin + CO2 + 2 H+ (R03015, EC 1.2.7.12)
Formylmethanofuran + 5,6,7,8-Tetrahydromethanopterin <=> this compound + 5-Formyl-5,6,7,8-tetrahydromethanopterin (R03390, EC 2.3.1.101)
Formylmethanofuran + H2O <=> Formate + this compound (R08060, EC 1.2.7.12)

## Pathways
Methane metabolism (map00680)
Metabolic pathways (map01100)
Microbial metabolism in diverse environments (map01120)
Biosynthesis of cofactors (map01240)

## Classification
Compounds with biological roles > Vitamins and cofactors > Cofactors > Coenzymes

This compound is Methanofuran.
KEGG compound C00862
Also called: Carbon dioxide reduction factor

## Cross-references
CAS: 89873-36-9
PubChem: 4119
ChEBI: 17448
J-GLOBAL: J884.451H
